# SFTPB, surfactant protein B (Homo sapiens)

Lipid-related gene in the LIPID MAPS Proteome Database (LMP002426). Gene ID 6439. UniProt P07988.

Synonyms: PSP-B; SFTB3; SFTP3; SMDP1; SP-B
Map Location: 2p12-p11.2
Summary: This gene encodes the pulmonary-associated surfactant protein B (SPB), an amphipathic surfactant protein essential for lung function and homeostasis after birth. Pulmonary surfactant is a surface-active lipoprotein complex composed of 90% lipids and 10% proteins which include plasma proteins and apolipoproteins SPA, SPB, SPC and SPD. The surfactant is secreted by the alveolar cells of the lung and maintains the stability of pulmonary tissue by reducing the surface tension of fluids that coat the lung. The SPB enhances the rate of spreading and increases the stability of surfactant monolayers in vitro. Multiple mutations in this gene have been identified, which cause pulmonary surfactant metabolism dysfunction type 1, also called pulmonary alveolar proteinosis due to surfactant protein B deficiency, and are associated with fatal respiratory distress in the neonatal period. Alternatively spliced transcript variants encoding the same protein have been identified.[provided by RefSeq, Feb 2010]
GO process: sphingolipid metabolic process (IEA)
GO component: lysosome (IEA)
Domains: Saposin; Saposin B; Saposin type A; Saposin-like; Saposin-like type B, 1; Saposin-like type B, 2